Pathway figure: The main products of the L-Tyr metabolic pathway
Paper: Recent Trends in the Quantification of Biogenic Amines in Biofluids as Biomarkers of Various Disorders: A Review. Alina Plenis, et al. J Clin Med. 2019 May;8(5):640. PMC6572256, F2
